SynGO synapse annotation of Eef2
GO-CAM causal activity model. Organism: Rattus norvegicus.
Rationale: Note: the role of eEF2 is not shown via perturbation in these experiments. The annotation rest on 1] the known role of eEF2 in protein translation, 2] the established modulatory role of eEF2 Thr56 phosporylation ("eEF2 phosphorylation at Thr56 by the specific eEF2 kinase (eEF2K) usually slows protein translation and elongation (Ryazanov et al., 1988; Ryazanov et al., 1991) but increases the translation of some mRNAs localized in dendrites including αCaMKII and Arc (Marin et al., 1997; Scheetz et al., 2000; Chotiner et al., 2003; Belelovsky et al., 2005; Park et al., 2008)."), and the eEF2K-mediated pathway demonstrated in the experiments to regulate protein translation. Fig.2: "eEF2 phosphorylation by eEF2K plays a key role in remodeling spine morphology" Fig.3: "eEF2 phosphorylation by eEF2K regulates synapse morphology" Fig.4: "Activity regulates eEF2K-dependent spine morphogenesis" Fig.5: "eEF2 phosphorylation by eEF2K regulates local protein synthesis" Fig.6: "Neuronal activity modulates BDNF protein and transcripts in a biphasic manner, through the eEF2-eEF2K pathway" Fig.7: "Activity modulates BDNF synthesis in dendrites" Fig.8: "BDFN overexpression rescues spine phenotype due to eEF2K knock-down". Experimental description: - "Hippocampal neuron cultures were prepared from 18- to 19-d-old rat embryos from Charles River."

Annotated activities:
1. activity of Eef2 [cell fractionation, cell-based assay, confocal microscopy, immunodetection assay, qualitative western immunoblotting: PMID 20427644]
   part of: translation at postsynapse (occurs in glutamatergic synapse (part of hippocampal formation)) [PMID 20427644]

Gene products: Eef2